MNXR152633: 3-hydroxyacyl-[acyl-carrier-protein] dehydratase (n-C4:0)

Reaction: trans-but-2-enoyl-[acp] (MNXM728706) + H2O (WATER) = (R)-3-Hydroxyacyl-[acyl-carrier protein] (MNXM738489)
Not balanced or not checked.
Compounds:
- trans-but-2-enoyl-[acp] (MNXM728706; chebi:132146), C4H5OS*, charge 0, SMILES [*]SC(=O)/C=C/C
- H2O (WATER; mnx:WATER), H2O, charge 0, SMILES [H]O[H]
- (R)-3-Hydroxyacyl-[acyl-carrier protein] (MNXM738489; seedM:cpd11836)
EC numbers: 4.2.1.58 (Transferred entry: 4.2.1.59)

The same reaction in each source database:
- ModelSEED rxn07981 (3-hydroxyacyl-[acyl-carrier-protein] dehydratase (n-C4:0); 3HAD40): (R)-3-Hydroxyacyl-[acyl-carrier protein] = H2O + But-2-enoyl-[acyl-carrier protein]
